Interleukin-1 receptor-like 2
Class: catalytic receptor
Family: Immunoglobulin-like family of IL-1 receptors
Genes: human IL36R; mouse Il1rl2; rat Il1rl2

Ligands:
Approved drug: spesolimab (antibody, binding; pKd 10.5; human)
MAB92 (antibody, binding, selective; pKd 10.6; human; PMID 28726542)
imsidolimab (antibody, binding; human; PMID 32884319)